Salmonella AvrA to TNF-JNK signaling pathway
KEGG network element N01125, Homo sapiens
Type: Pathogen

Definition
AvrA -| MAP2K7

Steps
1. AvrA (yopJ) inhibits MAP2K7.

Perturbants
K08598 (AvrA)  yopJ; YopJ protease family

Genes
MAP2K7; mitogen-activated protein kinase kinase 7 (GeneID 5609)

Network maps
TNF signaling (nt06516)
Salmonella (nt06181)

Pathways
Salmonella infection (hsa05132)

Diseases
Salmonellosis (H00113)

References
Du F and Galan JE. Selective inhibition of type III secretion activated signaling by the Salmonella effector AvrA. PLoS Pathog 5:e1000595 (2009) doi:10.1371/journal.ppat.1000595
Wu H et al. The Salmonella effector AvrA mediates bacterial intracellular survival during infection in vivo. Cell Microbiol 14:28-39 (2012) doi:10.1111/j.1462-5822.2011.01694.x
Jones RM et al. Salmonella AvrA Coordinates Suppression of Host Immune and Apoptotic Defenses via JNK Pathway Blockade. Cell Host Microbe 3:233-44 (2008) doi:10.1016/j.chom.2008.02.016
